BirA - Xanthomonadales
Xanthomonadales, RegPrecise 3

Biological process: Biotin biosynthesis
Effector: Biotin
Regulator family: BirA
Regulator type: Transcription factor
Regulation mode: repressor
Genomes: Xanthomonas campestris pv. campestris str. ATCC 33913 (5 genes); Stenotrophomonas maltophilia K279a (5 genes); Xanthomonas axonopodis pv. citri str. 306 (7 genes)
Most common sites: CTGTAAACC-(16)-AGTTGACAG, CTGTCAACT-(16)-GGTTTACAG, CCGTAAACC-(16)-GGTTGACAG

Regulated gene orthologs, most conserved first:
- bioB (Biotin synthase (EC 2.8.1.6)): 3 of 3 genomes (XCC0388, Smlt4459, XAC0388)
- bioF (8-amino-7-oxononanoate synthase (EC 2.3.1.47)): 3 of 3 genomes (XCC0387, Smlt4460, XAC0387)
- bioH (Biotin synthesis protein bioH): 3 of 3 genomes (XCC0385, Smlt4461, XAC0385)
- XAC0386 (hypothetical protein): 2 of 3 genomes (XCC0386, XAC0386)
- COG1040 (competence protein F): 2 of 3 genomes (XCC0389, XAC0389)
- XAC0384 (putative short chain dehydrogenase): 2 of 3 genomes (Smlt4462, XAC0384)
- bioC (Biotin synthesis protein bioC): 2 of 3 genomes (Smlt4463, XAC0383)
